MIR424 (Homo sapiens): relations recorded in Comparative Toxicogenomics Database

MIR424 is affected by 17beta-estradiol [PMID 30328349]; 2,3,7,8-tetrachlorodibenzodioxine [PMID 30096437]; Aluminum [PMID 27506416]; Licochalcone B [PMID 33647349]; Resveratrol [PMID 20637737]; baicalein [PMID 33838155]; benzo[a]pyrene [PMID 27901495]; cadmium dichloride [PMID 20145152]; cyclosporin A [PMID 27989131]; decabromodiphenyl ether [PMID 34166751]; doxorubicin [PMID 26842497]; formaldehyde [PMID 21147603]; hydrogen peroxide [PMID 26339600]; isoprene [PMID 31765140]; ozone [PMID 24771714]; potassium bromate [PMID 30559759]; progesterone [PMID 30328349]; quercetin [PMID 25896587]; sodium arsenite [PMID 34032870]; toluene [PMID 28245982].